Reaction catalysed:
- quinolin-2-ol + NADH + O2 + H(+) = 5,6-dihydroquinoline-2,5,6-triol + NAD(+)
Rhea reactions: quinolin-2-ol + NADH + O2 + H(+) = 5,6-dihydroquinoline-2,5,6-triol + NAD(+) (RHEA:10976)

This is EC 1.14.12.16, 2-hydroxyquinoline 5,6-dioxygenase.
Other names: 2-oxo-1,2-dihydroquinoline 5,6-dioxygenase; quinolin-2(1H)-one 5,6-dioxygenase; quinolin-2-ol 5,6-dioxygenase
Class: Oxidoreductases (EC 1.-.-.-) > Acting on paired donors, with incorporation or reduction of molecular oxygen. The oxygen incorporated need not be derived from O2 (EC 1.14.-.-) > With NADH or NADPH as one donor, and incorporation of two atoms of oxygen into one donor (EC 1.14.12.-)
Comments:
- 3-Methylquinolin-2-ol, quinolin-8-ol and quinolin-2,8-diol are also substrates.
- Quinolin-2-ols exist largely as their quinolin-2(1H)-one tautomers.
